L-tryptophan biosynthesis in Corynebacterium urealyticum (strain ATCC 43042 / DSM 7109)

Class: Amino-acid biosynthesis

Sub-pathway: L-tryptophan from chorismate
Step 5 of 5: Tryptophan synthase alpha chain, gene trpA (cu1163), UniProt B1VH82, EC 4.2.1.20
  (1S,2R)-1-C-(indol-3-yl)glycerol 3-phosphate + L-serine = D-glyceraldehyde 3-phosphate + L-tryptophan + H2O [RHEA:10532]
  Function: The alpha subunit is responsible for the aldol cleavage of indoleglycerol phosphate to indole and glyceraldehyde 3-phosphate.
  Evidence for the pathway: by sequence model
